The pyruvate metabolism pathway
Identification of collaboration patterns of dysfunctional pathways in breast cancer. Xinyong Zhu, et al. Int J Clin Exp Pathol. 2014;7(7):3853-3864. PMC4128997, F4

The pyruvate metabolism pathway. *Genes with red are differentially expressed genes while genes with green are non-differentially expressed genes.
